MNXR166577: glycerol-3-phosphate dehydrogenase

Reaction: a menaquinone (MNXM1088960) + sn-glycerol 3-phosphate (MNXM66) = a menaquinol (MNXM1088961) + dihydroxyacetone phosphate (MNXM77)
Not balanced or not checked.
Compounds:
- a menaquinone (MNXM1088960; rheaP:9537)
- sn-glycerol 3-phosphate (MNXM66; chebi:57597), C3H7O6P, charge -2, SMILES O=P([O-])([O-])OC[C@H](O)CO
- a menaquinol (MNXM1088961; rheaP:9539)
- dihydroxyacetone phosphate (MNXM77; chebi:57642), C3H5O6P, charge -2, SMILES O=C(CO)COP(=O)([O-])[O-]
EC numbers: 1.1.5.3 (glycerol-3-phosphate dehydrogenase)

The same reaction in each source database:
- Rhea 29219: a menaquinone + sn-glycerol 3-phosphate = a menaquinol + dihydroxyacetone phosphate
